The Role of Amino Acid Permeases and Tryptophan Biosynthesis in Cryptococcus neoformans Survival
The Role of Amino Acid Permeases and Tryptophan Biosynthesis in Cryptococcus neoformans Survival. João Daniel Santos Fernandes, et al. PLoS One. 2015;10(7):e0132369. PMC4498599, Fig 1

Genes are depicted on the right side. The dashed line indicates feedback regulation by the end product.

Text mining of the figure suggests these Homo sapiens genes: TRPC4
